Hydroxycinnamic acid serotonin amides biosynthesis

Organism: Oryza sativa
Source: Plant Reactome R-OSA-1119344; GO: obsolete serotonin biosynthetic process from L-tryptophan (GO:0006587)

Part of: Secondary metabolism

hydroxycinnamic acid serotonin amides biosynthesis: hydroxycinnamic acid amides biosynthesis, Serotonin Biosynthesis
Developed by Gramene.org
References, PMID: 17639402, 22289080, 20150424, 21884550

Steps in order:

Reaction 1: Aromatic-L-amino-acid decarboxylase
L-tryptophan is converted into tryptamine by enzymatic activity of aromatic-L-amino-acid decarboxylase.
Inputs: L-Trp
Outputs: CO2 + tryptamine
Compartment: cytosol
Catalyst: Tryptophan decarboxylase, aromatic-L-amino-acid decarboxylase activity (EC 4.1.1.28)
Where:
  L-Trp = L-tryptophan zwitterion
  Tryptophan decarboxylase = any of Tryptophan decarboxylase (LOC_OS08G04560.1) (Os08g0140500), Tryptophan decarboxylase (LOC_OS05G43510.1), Tryptophan decarboxylase (LOC_OS01G56380.1) (TYDC), Tryptophan decarboxylase (LOC_OS10G23900.1) (Os10g0380800), Tryptophan decarboxylase (LOC_OS10G26110.1), Tryptophan decarboxylase (LOC_OS08G04540.1) (TDC1), Tryptophan decarboxylase (LOC_OS07G25590.1) (TDC2)
Followed by: step 2
Leads on, in another pathway, to: Strictosidine synthase (in Secologanin and strictosidine biosynthesis); tryptamine+H2O+O2->ammonia+indole acetaldehyde+H2O2 (in IAA biosynthesis I); tryptamine+O2+NADPH->N-hydroxyl-tryptamine+H2O+NADP+ (in IAA biosynthesis I)

Reaction 2: tryptamine+NAD(P)H+H++O2->serotonin+NAD(P)++H2
Tryptamine is converted into serotonin by enzymatic activity of tryptamine 5-hydroxylase.
Inputs: tryptamine + NAD(P)H + H+ + O2
Outputs: 5HT + NAD(P)+ + H2
Compartment: cytosol
Catalyst: Tryptamine 5-hydroxylase, oxidoreductase activity, acting on paired donors, with incorporation or reduction of molecular oxygen, NAD(P)H as one donor, and incorporation of one atom of oxygen (EC 1.14.13)
Where:
  NAD(P)H = any of NADH, NADPH
  5HT = serotonin(1+)
  NAD(P)+ = any of NAD+, NADP+
  H2 = dihydrogen
  Tryptamine 5-hydroxylase = any of Tryptamine 5-hydroxylase (LOC_OS07G19130.1), Tryptamine 5-hydroxylase (LOC_OS07G19210.1)
Followed by: step 3, step 4, step 6, step 5

Reaction 3: serotonin+caffeoyl-CoA->H++caffeoylserotonin+coenzyme A
Serotonin is converted into caffeoylserotonin by enzymatic activity of serotonin N-hydroxycinnamoyltransferase.
Inputs: 5HT + caffeoyl-CoA
Outputs: H+ + caffeoylserotonin + CoA-SH
Compartment: cytosol
Catalyst: Serotonin N-hydroxycinnamoyltransferase (LOC_OS03G05710.1) (Os03g0151600), hydroxycinnamoyltransferase activity
Where:
  CoA-SH = coenzyme A(4-)

Reaction 4: feruloyl-CoA+serotonin->H++feruloylserotonin+coenzyme A
Serotonin is converted into feruloylserotonin by enzymatic activity of serotonin N-hydroxycinnamoyltransferase.
Inputs: feruloyl-CoA + 5HT
Outputs: H+ + feruloylserotonin + CoA-SH
Compartment: cytosol
Catalyst: Serotonin N-hydroxycinnamoyltransferase (LOC_OS03G05710.1) (Os03g0151600), hydroxycinnamoyltransferase activity
Where:
  feruloyl-CoA = trans-feruloyl-CoA

Reaction 5: 4-coumaroyl-CoA+serotonin->H++p-coumaroylserotonin+coenzyme A
Serotonin is converted into p-coumaroylserotonin by enzymatic activity of serotonin N-hydroxycinnamoyltransferase.
Inputs: 4-coumaroyl-CoA + 5HT
Outputs: H+ + p-coumaroylserotonin + CoA-SH
Compartment: cytosol
Catalyst: Serotonin N-hydroxycinnamoyltransferase (LOC_OS03G05710.1) (Os03g0151600), hydroxycinnamoyltransferase activity

Reaction 6: serotonin+(E)-cinnamoyl-CoA->H++cinnamoylserotonin+coenzyme A
Serotonin is converted into cinnamoylserotonin by enzymatic activity of serotonin N-hydroxycinnamoyltransferase.
Inputs: 5HT + (E)-cinnamoyl-CoA
Outputs: H+ + cinnamoylserotonin + CoA-SH
Compartment: cytosol
Catalyst: Serotonin N-hydroxycinnamoyltransferase (LOC_OS03G05710.1) (Os03g0151600), hydroxycinnamoyltransferase activity

Participating genes (10): LOC_OS05G43510, LOC_OS07G19130, LOC_OS07G19210, LOC_Os10g26110, Os03g0151600, Os08g0140500, Os10g0380800, TDC1, TDC2, TYDC